Esp36 (MGI:MGI:5141873)
Organism: Mus musculus
Type: Gene Ontology causal activity model

Annotated activities:
- Esp36 has no recorded biological process [GO_REF:0000015]
- Esp36 has pheromone activity [PMID 17935991]
Other statements:
- Esp36 (located in extracellular region) [PMID 17935991]